Automatic matches of the figure's words to Homo sapiens gene names (unchecked): IL6, CXCL8, MAP3K11, TNF, CCL2, MAP2K7, MAPK8, MAPK9, MAPK10

Caption: Schematic representation of the ZIKV-MLK3 regulatory mechanism. ZIKV infection activates MLK3 and the MLK3/MKK7/JNK pathway and promotes production of some cytokines, such as IL-6, IL-8, TNF-α, and MCP-1. URMC-099 enhances ZIKV infection through inhibition of MLK3.
Paper: High-Throughput Screening Identifies Mixed-Lineage Kinase 3 as a Key Host Regulatory Factor in Zika Virus Infection. Hua Xu, et al. J Virol. 2019 Sep 15;93(18):e00758-19. PMC6714800, F9
Pathway figure: ZIKV-MLK3 regulatory mechanism
